Ortholog: 4-carboxymethyl-4-methylbutenolide mutase
KEGG ortholog K29042
Symbol: mmlI
EC: 5.4.99.14

## Reactions catalysed
* 4-Methylmuconolactone <=> 3-Methylmuconolactone (R04510)

## Pathways
* Toluene degradation (map00623)
* Microbial metabolism in diverse environments (map01120)

## Functional classification
* Enzymes > 5. Isomerases > 5.4  Intramolecular transferases > 5.4.99  Transferring other groups > 5.4.99.14  4-carboxymethyl-4-methylbutenolide mutase

## Cross-references
* GO: 0047469

## References
* Erb RW et al. Characterization of a gene cluster from Ralstonia eutropha JMP134 encoding metabolism of 4-methylmuconolactone. Gene 206:53-62 (1998) PMID:9461415
